Relations of Homo sapiens UCK1 in Recon X, through Pathway Commons
The pairs below are inferred automatically from reactions and complexes. Any citations are for those, not for the pair itself.

UCK1 catalyses a step that follows the step catalysed by CDA [PMID 7923172, 8001985, 8422236, 8812458, 11306702, 12199906 and 2 more]; FDFT1 [PMID 1318747, 1527001, 7864626, 8509416, 10449533]; HMGCR [PMID 9923963, 11306702]; NME1 [PMID 1527001, 7864626, 8509416, 10449533, 11108725, 17180682]; NME1-NME2 [PMID 1527001, 7864626, 8509416, 10449533, 11108725, 17180682]; NME2 [PMID 1527001, 7864626, 8509416, 10449533, 11108725, 17180682]; NME3 [PMID 1527001, 7864626, 8509416, 10449533, 11108725, 17180682]; NME4 [PMID 1527001, 7864626, 8509416, 10449533, 11108725, 17180682]; NME5 [PMID 1527001, 7864626, 8509416, 10449533, 11108725, 17180682]; NME6 [PMID 1527001, 7864626, 8509416, 10449533, 11108725, 17180682]; NME7 [PMID 1527001, 7864626, 8509416, 10449533, 11108725, 17180682]; PKLR [PMID 1527001, 7864626, 8509416, 10449533, 11108725, 17180682]; PKM [PMID 1527001, 7864626, 8509416, 10449533, 11108725, 17180682]; SLC28A2 [PMID 8812458, 11306702, 12199906, 12856181]; SLC28A3 [PMID 8812458, 11306702, 12199906, 12856181]; SLC29A1 [PMID 8812458, 10722669, 11306702, 12199906, 12838422, 14607828]; SLC29A2 [PMID 8812458, 10722669, 11306702, 12199906, 12838422]; SLC29A3 [PMID 2925670, 8812458, 11306702, 12199906, 12838422, 15701636]; UPP2 [PMID 7488099, 8812458, 11278417, 11306702, 12084455, 12199906 and 1 more].
UCK1 catalyses a step that precedes the step catalysed by AK5 [PMID 10215863]; CDIPT [PMID 2425833]; CMPK1 [PMID 8812458, 10462544, 11306702, 11912132, 12199906]; HMGCR [PMID 9923963, 11306702]; NME1 [PMID 1527001, 7864626, 8509416, 10449533, 11108725, 17180682]; NME1-NME2 [PMID 1527001, 7864626, 8509416, 10449533, 11108725, 17180682]; NME2 [PMID 1527001, 7864626, 8509416, 10449533, 11108725, 17180682]; NME3 [PMID 1527001, 7864626, 8509416, 10449533, 11108725, 17180682]; NME4 [PMID 1527001, 7864626, 8509416, 10449533, 11108725, 17180682]; NME5 [PMID 1527001, 7864626, 8509416, 10449533, 11108725, 17180682]; NME6 [PMID 1527001, 7864626, 8509416, 10449533, 11108725, 17180682]; NME7 [PMID 1527001, 7864626, 8509416, 10449533, 11108725, 17180682]; PKLR [PMID 1527001, 7864626, 8509416, 10449533, 11108725, 17180682]; PKM [PMID 1527001, 7864626, 8509416, 10449533, 11108725, 17180682]; SLC35A1 [PMID 9010752, 9644260, 12759756]; SLC35A2 [PMID 8812458, 8889805, 9010752, 9399569, 9562625, 11306702 and 2 more]; SLC35A3 [PMID 1730575, 3093474, 8812458, 10393322, 11306702, 12199906 and 3 more]; SLC35B4 [PMID 1730575, 3093474, 8812458, 10393322, 11306702, 12199906 and 3 more]; SLC35D1 [PMID 8812458, 11306702, 11322953, 12199906]; SLC35D2 [PMID 1730575, 3093474, 8812458, 10393322, 11306702, 12199906 and 3 more].
UCK1 controls consumption of cytidine [PMID 195585, 11306702, 12199906, 14609716, 15130468]; presqualene diphosphate(3-) [PMID 1527001, 7864626, 8509416, 10449533]; squalene [PMID 1527001, 7864626, 8509416, 10449533]; uridine [PMID 195585, 8812458, 11306702, 12199906, 14609716, 15130468].
UCK1 controls production of cytidine 5'-monophosphate(2-) [PMID 195585, 11306702, 12199906, 14609716, 15130468]; presqualene diphosphate(3-) [PMID 1527001, 7864626, 8509416, 10449533]; squalene [PMID 1527001, 7864626, 8509416, 10449533]; uridine 5'-monophosphate(2-) [PMID 195585, 8812458, 11306702, 12199906, 14609716, 15130468].